A KEGG ortholog group

## Reactions catalysed
UDP-L-Ara4FN + di-trans,poly-cis-Undecaprenyl phosphate <=> Undecaprenyl phosphate alpha-L-Ara4FN + UDP (R07661)

## Pathways
O-Antigen nucleotide sugar biosynthesis (map00541)
Metabolic pathways (map01100)
Cationic antimicrobial peptide (CAMP) resistance (map01503)

## Modules
Und-P-alpha-L-Ara4N biosynthesis, UDP-Glc => UDP-L-Ara4FN => Und-P-alpha-L-Ara4N (M00761)

## Functional classification
Enzymes > 2. Transferases > 2.4  Glycosyltransferases > 2.4.2  Pentosyltransferases > 2.4.2.53  this ortholog

This ortholog is undecaprenyl-phosphate 4-deoxy-4-formamido-L-arabinose transferase.
KEGG ortholog K10012
Symbol: arnC, pmrF
EC: 2.4.2.53

## Genes in model organisms
Escherichia coli K-12 MG1655: arnC
Pseudomonas aeruginosa PAO1: arnC

## Cross-references
COG: COG0463
TC: 4.D.1.1.13
CAZy: GT2

## References
Breazeale SD et al. A formyltransferase required for polymyxin resistance in Escherichia coli and the modification of lipid A with 4-Amino-4-deoxy-L-arabinose. Identification and function oF UDP-4-deoxy-4-formamido-L-arabinose. J Biol Chem 280:14154-67 (2005) doi:10.1074/jbc.M414265200
Yan A et al. An undecaprenyl phosphate-aminoarabinose flippase required for polymyxin resistance in Escherichia coli. J Biol Chem 282:36077-89 (2007) doi:10.1074/jbc.M706172200
